#  PurR-Hypoxanthine DNA-binding transcriptional repressor (purR transcriptional repressor, purR, UniProt P0ACP7)

Organism: Escherichia coli K-12
Cofactors: Hypoxanthine
Copies in the complex: 2

## Reactions it takes part in
Hypoxanthine + PurR =>  PurR-Hypoxanthine DNA-binding transcriptional repressor

## Regulation
 PurR-Hypoxanthine DNA-binding transcriptional repressor inhibits (-) Promoter

## Function
Is the main repressor of the genes involved in the de novo synthesis of purine nucleotides, regulating purB, purC, purEK, purF, purHD, purL, purMN and guaBA expression. In addition, it participates in the regulation or coregulation of genes involved in de novo pyrimidine nucleotide biosynthesis, salvage and uptake (pyrC, pyrD, carAB and codBA), and of several genes encoding enzymes necessary for nucleotide and polyamine biosynthesis (prsA, glyA, gcvTHP, speA, glnB). Binds to a 16-bp palindromic sequence located within the promoter region of pur regulon genes. The consensus binding sequence is 5'-ACGCAAACGTTTTCNT-3'. PurR is allosterically activated to bind its cognate DNA by binding the purine corepressors, hypoxanthine or guanine, thereby effecting transcription repression.